Ortholog: non-reducing end beta-L-arabinofuranosidase
KEGG ortholog K18205
Symbol: hypBA1
EC: 3.2.1.185
